Organism: Triticum aestivum (Wheat)

Sub-pathway: myo-inositol from D-glucose 6-phosphate
Step 1 of 2: Inositol-3-phosphate synthase, gene MIPS, UniProt Q9S7U0, EC 5.5.1.4
  D-glucose 6-phosphate = 1D-myo-inositol 3-phosphate [RHEA:10716]
  Cofactors: NAD(+)
  Location: Cytoplasm, cytosol. Nucleus
  Function: Key enzyme in myo-inositol biosynthesis pathway that catalyzes the conversion of glucose 6-phosphate to 1-myo-inositol 1-phosphate in a NAD-dependent manner.

Pathway: myo-inositol biosynthesis (polyol metabolism) in Triticum aestivum (Wheat).
